Regulon: Rex regulon
Organism: Herpetosiphon aurantiacus ATCC 23779
Source: RegPrecise 3
Regulator type: Transcription factor
Regulation mode: repressor
Size: 15 genes in 4 operons
Method: comparative genomics reconstruction; positions are relative to the first gene's start codon
Biological process: Energy metabolism
Effector: NADH
Regulator family: Rex
Regulator locus tag: Haur_4427
Regulog: Rex - Chloroflexia

Regulated operons:
- nuoA-nuoB-nuoC-nuoD-nuoI-nuoH-nuoJ-nuoK-nuoL-nuoM1-nuoM2-nuoN. Site: CTGTGATATACTTCGCAA at -117 (score 5.1). Genes: nuoA (Haur_4980): NADH ubiquinone oxidoreductase chain A (EC 1.6.5.3); nuoB (Haur_4981): NADH-ubiquinone oxidoreductase chain B (EC 1.6.5.3); nuoC (Haur_4982): NADH-ubiquinone oxidoreductase chain C (EC 1.6.5.3); nuoD (Haur_4983): NADH-ubiquinone oxidoreductase chain D (EC 1.6.5.3); nuoI (Haur_4984): NADH-ubiquinone oxidoreductase chain I (EC 1.6.5.3); nuoH (Haur_4985): NADH-ubiquinone oxidoreductase chain H (EC 1.6.5.3); nuoJ (Haur_4986): NADH-ubiquinone oxidoreductase chain J (EC 1.6.5.3); nuoK (Haur_4987): NADH-ubiquinone oxidoreductase chain K (EC 1.6.5.3); nuoL (Haur_4988): NADH-ubiquinone oxidoreductase chain L (EC 1.6.5.3); nuoM1 (Haur_4989): NADH-ubiquinone oxidoreductase chain M (EC 1.6.5.3); nuoM2 (Haur_4990): NADH-ubiquinone oxidoreductase chain M (EC 1.6.5.3); nuoN (Haur_4991): NADH-ubiquinone oxidoreductase chain N (EC 1.6.5.3).
- hepT. Site: ACGCGATAACTTTCACAA at -44 (score 4.6). Genes: hepT (Haur_2345): Heptaprenyl diphosphate synthase component II (EC 2.5.1.30).
- rex. Site: TTGCACTATACTTCACAA at -121 (score 4.3). Genes: rex (Haur_4427): Redox-sensitive transcriptional regulator Rex.
- pckA. Site: TTGTGAAGTTTTTCCTTA at -117 (score 4.1). Genes: pckA (Haur_0429): Phosphoenolpyruvate carboxykinase [GTP] (EC 4.1.1.32).
